Organism: Homo sapiens

Steps, following the curated links (steps without a link are placed after those that make their inputs):

Step 1: Ferriheme is transferred from Albumin to Hemopexin
Methemalbumin + HPX → ALB + HPX:ferriheme b
Takes place in: extracellular region
Despite the lower affinity of ferriheme for albumin than for hemopexin, ferriheme initially associates with albumin, presumably because the molar concentration of albumin in plasma is considerably greater than that of hemopexin. Ferriheme is transferred directly from serum albumin to hemopexin (Morgan et al. 1976, Pasternack et al. 1983, Pasternack et al. 1985).
Where:
  Methemalbumin = complex of FeHM, ALB
  FeHM = ferriheme b
  HPX:ferriheme b = complex of FeHM, HPX
PMID: 4074707, 971416, 6849882
Leads to: step 4

Step 2: Ferriheme is transferred from Methemoglobin to Hemopexin
MetHb + 4 HPX → 2 ApoHb + 4 HPX:ferriheme b
Takes place in: extracellular region
When haptoglobin capacity to buffer hemoglobin is overwhelmed, hemoglobin undergoes a rapid conversion to methemoglobin. Ferriheme is transferred directly from methemoglobin to hemopexin (Miller et al. 1996, Mauk and Mauk 2010).
Where:
  MetHb = complex of 2 Hemoglobin beta:ferriheme b, 2 Hemoglobin alpha:ferriheme b
  Hemoglobin beta:ferriheme b = complex of FeHM, HBB
  Hemoglobin alpha:ferriheme b = complex of FeHM, HBA1
  ApoHb = complex of HBA1, HBB
PMID: 20430887, 8855948
Leads to: step 4

Step 3: Hemopexin binds Hemes
Hemes + HPX → HPX:Hemes
Takes place in: extracellular region
Hemopexin binds either ferriheme b or ferroheme b, however the stability of the complex containing ferriheme b is greater than the stability of the complex containing ferroheme b (Morgan 1976, Pasternack et al. 1983, Solar et al. 1989, Miller and Shaklai 1999, Rosell et al. 2005, Mauk and Mauk 2010).
Where:
  Hemes = any of heme, FeHM
  heme = ferroheme b(2-)
  HPX:Hemes = complex of Hemes, HPX
PMID: 20430887, 1008494, 2806549, 10381560, 15697213, 6849882
Follows, from another pathway: MetHb releases ferriheme; FeHM oxidises LDL,HDL
Leads to: step 4

Step 4: LRP1 (CD91) binds Hemopexin:heme
LRP1 [plasma membrane] + HPX:Hemes [extracellular region] → LRP1:Hemopexin:heme [plasma membrane]
Once formed in the plasma, the hemopexin:heme complex is rapidly cleared from circulation and it is taken up by the liver (Smith and Morgan 1984, Smith and Morgan 1985, Tolosano et al. 2010, Vinchi et al. 2008), where heme is degraded by heme oxygenases. In mouse, rat and rabbit several experimental evidences led to the postulation of a specific receptor on hepatocytes with high affinity for the hemopexin:heme complex (Smith and Morgan 1981, Smith and Morgan 1984, Smith et al, 1988, Smith et al., 1991), but such a receptor has not been identified to date. The only known hemopexin:heme receptor is LRP1 (CD91) that is ubiquitously expressed and has a low affinity for the complex. LRP1 is a multi-ligand scavenger receptor, involved in endocytosis in some cells types, for example macrophages, and in signaling in other cell types (reviewed in Boucher and Herz 2011). LRP1 is known to act in the metabolism of lipoprotein and it is expressed in several cell types including macrophages, hepatocytes and neurons. Among several ligands, LRP1 (CD91) can bind the hemopexin:heme complex (Hvidberg et al. 2005).
Where:
  LRP1:Hemopexin:heme = complex of LRP1, HPX:Hemes
PMID: 1646599, 7287740, 6480598, 19650691, 15947085, 20920479, 2833500, 18556779, 3891754
Leads to: step 5

Step 5: LRP1:Hemopexin:heme is endocytosed
LRP1:Hemopexin:heme [plasma membrane] → LRP1:Hemopexin:heme [endocytic vesicle membrane]
The LRP1:hemopexin:heme complex is endocytosed and the complex is dissociated in lysosomes, leading to heme uptake. Heme is then degraded by heme oxygenases. Whereas LRP1 is subsequently recycled to the plasma membrane, the destiny of hemopexin is controversial. Some studies have suggested that hemopexin can be recycled as an intact molecule to the extracellular milieu (Smith and Morgan, 1979). However, it has also been proposed that following hepatic uptake of heme from hemopexin:heme, varying proportions of the protein are either returned to the circulation or degraded in the liver (Potter et al., 1993). Recently, Hvidberg et al. have shown that most hemopexin is degraded in lysosomes (Hvidberg et al., 2005).
PMID: 15947085, 496916, 8424694

Step 6: Haptoglobin binds Hemoglobin
Haptoglobin Dimer + 2 Hemoglobin Dimer → Hemoglobin:Haptoglobin
Takes place in: extracellular region
Haptoglobin is an acute phase protein. It is produced by the liver and secreted into the plasma where it binds alpha-beta dimers of hemoglobin (Hamaguchi et al. 1971, Nagel and Gibson 1971, Tsapis et al. 1978, reviewed in Chiabrando et al. 2011). Haptoglobin monomers contain alpha and beta chains cleaved from a single proprotein and bonded by cystine disulfide bonds. The monomers further associate into dimers by disulfide-bonding and beta strand swapping (Andersen et al. 2012). Each haptoglobin dimer can bind two hemoglobin dimers, each containing hemoglobin alpha and hemoglobin beta.
Where:
  Haptoglobin Dimer = complex of 2 Haptoglobin
  Haptoglobin = complex of 7xHC-HP(19-160), 5xHC-HP(162-406)
  7xHC-HP(19-160): with L-cystine (cross-link) at 52, L-cystine (cross-link) at 111, L-cystine (cross-link) at 149
  5xHC-HP(162-406): with L-cystine (cross-link) at 309, L-cystine (cross-link) at 351, L-cystine (cross-link) at 266
  Hemoglobin Dimer = any of Deoxyhemoglobin Dimer, Oxyhemoglobin Dimer
  Deoxyhemoglobin Dimer = complex of Hemoglobin alpha:ferroheme b, Hemoglobin beta:ferroheme b
  Hemoglobin alpha:ferroheme b = complex of heme, HBA1
  Hemoglobin beta:ferroheme b = complex of heme, HBB
  Oxyhemoglobin Dimer = complex of Hemoglobin beta:ferroheme b:oxygen, Hemoglobin alpha:ferroheme b:oxygen
  Hemoglobin beta:ferroheme b:oxygen = complex of O2, Hemoglobin beta:ferroheme b
  Hemoglobin alpha:ferroheme b:oxygen = complex of heme, O2, HBA1
  Hemoglobin:Haptoglobin = complex of Haptoglobin Dimer, 2 Hemoglobin Dimer
PMID: 1252417, 13342742, 22922649, 5135507, 4327491, 13472068, 7378053, 7263686
Leads to: step 7

Step 7: Haptoglobin:Hemoglobin binds CD163
CD163 [plasma membrane] + Hemoglobin:Haptoglobin [extracellular region] → Hemoglobin:Haptoglobin:CD163 [plasma membrane]
The CD163 receptor binds the haptoglobin:hemoglobin complex (Kristiansen et al. 2001, Madsen et al. 2004, Nielsen et al. 2007). After binding, the CD163:haptoglobin:hemoglobin complex is internalized by endocytosis and is degraded in the lysosome. CD163 is found on the membranes of monocytes and macrophages.
Where:
  Hemoglobin:Haptoglobin:CD163 = complex of CD163, Hemoglobin:Haptoglobin
PMID: 17102136, 15448162, 11196644
Leads to: step 8

Step 8: Hemoglobin:Haptoglobin:CD163 is endocytosed
Hemoglobin:Haptoglobin:CD163 [plasma membrane] → Hemoglobin:Haptoglobin:CD163 [endocytic vesicle membrane]
The CD163:haptoglobin:hemoglobin complex is endocytosed (Schaer et al. 2006, Kristiansen et al. 2001) by monocytes or macrophages. CD163 is constitutively endocytosed by monocytes independently of ligand binding (Schaer et al. 2006). Upon endocytosis, the receptor–ligand complex enters early endosomes where haptoglobin:hemoglobin complexes are released from CD163. The receptor then recycles to the cell surface while haptoglobin:hemoglobin complexes continue through the endocytic pathway to end up in lysosomes where the protein moieties and the ligand are degraded.
PMID: 17008602, 16189277, 11196644

Step 9: Alpha-1-Microglobulin is cleaved
IgA:Alpha-1-Microglobulin → 2xIgA:JCHAIN + AMBP(20-198)
Takes place in: extracellular region
Both hemoglobin and the cytosolic face of erythrocytes are able to catalyze the cleavage of Alpha-1-Microglobulin in the IgA:Alpha-1-Microglobulin complex present in serum (Allhorn et al. 2002). The reaction produces truncated Alpha-1-Microglobulin, which is able to bind and degrade heme. About half of the circulating Alpha-1-Microglobulin is covalently bound to IgA.
Where:
  IgA:Alpha-1-Microglobulin = complex of 2xIgA:JCHAIN, thioether crosslinked C53-AMBP(20-202)
  2xIgA:JCHAIN = complex of JCHAIN, 2 IgA
  IgA = complex of IgA Heavy Chain, Ig Antibody Light Chain
  IgA Heavy Chain = complex of IgA C region, Ig Heavy Chain V Region
  IgA C region = any of IGHA1, IGHA2
  Ig Heavy Chain V Region = any of IgH heavy chain V-III region VH26 precursor (IGHV3-23), IGHV7-81(1-?), IGHV(1-?), Ig heavy chain V-I region EU (IGHV1-69), Ig heavy chain V-I region HG3 (IGHV1-46), Ig heavy chain V-II region MCE (IGHV2-5), Ig heavy chain V-II region NEWM (IGHV4-59), Ig heavy chain V-II region OU (IGHV2-70), Ig heavy chain V-II region WAH (IGHV4-39), Ig heavy chain V-III region BRO (IGHV3-13), Ig heavy chain V-III region BUT (IGHV3-53), Ig heavy chain V-III region CAM (IGHV3-30), Ig heavy chain V-III region DOB (IGHV3-9), Ig heavy chain V-III region JON (IGHV3-7), Ig heavy chain V-III region KOL (IGHV3-33), Ig heavy chain V-III region TRO (IGHV3-11), Ig heavy chain V-III region WEA (IGHV3-48), Ig heavy chain V-II region ARH-77 (IGHV4-34), IGHV1-2
  Ig Antibody Light Chain = any of Ig Kappa, Ig Lambda
  Ig Kappa = complex of Ig Kappa Light Chain V Region, IGKC
  Ig Kappa Light Chain V Region = any of IGKV4-1, IGKV1-5, IGLV(23-?), IGKV A18 (IGKV2-29), Ig kappa chain V region EV15 (IGKV5-2), Ig kappa chain V-I region AG (IGKV1D-33), Ig kappa chain V-I region AU (IGKV1D-33), Ig kappa chain V-I region BAN (IGKV1-16), Ig kappa chain V-I region DEE (IGKV1D-39), Ig kappa chain V-I region Daudi (IGKV1D-39), Ig kappa chain V-I region Gal (IGKV1-17), Ig kappa chain V-I region HK101 (IGKV1D-16), Ig kappa chain V-I region Wes (IGKV1D-12), Ig kappa chain V-II region Cum (IGKV2D-40), Ig kappa chain V-II region FR (IGKV2D-28), Ig kappa chain V-II region RPMI 6410 (IGKV2-30), Ig kappa chain V-III region B6 (IGKV3-20), Ig kappa chain V-III region POM (IGKV3-15), Ig kappa chain V-III region VG (IGKV3-11), IGHV1-2, IGKV1-12, IGKV2-28 (IGKV2D-28), IGKV2D-30, IGKV3D-20
  Ig Lambda = complex of Ig Lambda C region, Ig Lambda Light Chain V Region
  Ig Lambda C region = any of IGLC1, IGLC2, IGLC3, IGLC6, IGLC7
  Ig Lambda Light Chain V Region = any of IGLV8-61(1-?), IGLV4-3, IGLV1-36(1-?), IGLV2-18(1-?), IGLV2-33(1-?), IGLV3-16(1-?), IGLV5-37(1-?), IGLV1-40(1-?), IGLV1-44(1-?), IGLV3-22(1-?), IGLV7-43(1-?), IGLV5-45(1-?), IGLV4-60(1-?), IGLV10-54(1-?), IGLV2-11(1-?), IGLV2-23(1-?), IGLV3-25(1-?), IGLV3-27(1-?), IGLV3-12(1-?), IGLV7-46(1-?), IGLV11-55(1-?), IGLV4-69(1-?), Ig lambda chain V region 4A (IGLV7-43), Ig lambda chain V-I region HA (IGLV1-47), Ig lambda chain V-I region NEW (IGLV1-51), Ig lambda chain V-I region NEWM (IGLV1-40), Ig lambda chain V-I region VOR (IGLV1-44), Ig lambda chain V-II region BOH (IGLV2-11), Ig lambda chain V-II region MGC (IGLV2-8), Ig lambda chain V-II region NEI (IGLV2-23), Ig lambda chain V-II region TOG (IGLV2-14), Ig lambda chain V-III region LOI (IGLV3-21), Ig lambda chain V-III region SH (IGLV3-19), Ig lambda chain V-IV region Bau (IGLV3-1), Ig lambda chain V-IV region Hil (IGLV3-25), Ig lambda chain V-IV region Kern (IGLV3-27), Ig lambda chain V-VI region AR (IGLV6-57)
  thioether crosslinked C53-AMBP(20-202): with thioether crosslinked residues at 54
PMID: 11877257
Leads to: step 10

Step 10: Truncated Alpha-1-Microglobulin binds heme
6 heme b + 3 AMBP(20-198) → Truncated Alpha1-Microglobulin:heme trimer
Takes place in: extracellular region
Truncated Alpha-1-Microglobulin binds heme b and then degrades heme b by an unknown mechanism (Allhorn et al. 2002). The crystal structure of the untruncated Alpha1-Microglobulin:heme complex indicates that each Alpha1-Microglobulin molecule binds 2 heme molecules and the Alpha1-Microglobulin molecules trimerize (Siebel et al. 2012).
Where:
  Truncated Alpha1-Microglobulin:heme trimer = complex of 3 Truncated Alpha1-Microglobulin:heme
  Truncated Alpha1-Microglobulin:heme = complex of 2 heme b, AMBP(20-198)
PMID: 22492620, 11877257

Step 11: Alpha1-Microglobulin binds heme
3 AMBP(20-202) + 6 heme b → Alpha1-Microglobulin:heme trimer
Takes place in: extracellular region
Alpha-1-Microglobulin binds heme b (Allhorn et al. 2002, Larsson et al. 2004). The crystal structure of the complex indicates that each microglobulin molecule binds 2 heme molecules and the microglobulin:heme complex trimerizes (Siebel et al. 2012).
Where:
  Alpha1-Microglobulin:heme trimer = complex of 3 Alpha1-Microglobulin:heme
  Alpha1-Microglobulin:heme = complex of AMBP(20-202), 2 heme b
PMID: 15542058, 22492620, 11877257

Step 12: Formation of Trypanosome Lytic Factor1
HPR:APOL1:APOA1:HDL3 + 2 Hemoglobin Dimer → Trypanosome Lytic Factor 1
Takes place in: extracellular region
Haptoglobin-related protein (HRP) is present in human serum in a complex known as trypanosome lytic factor-1 (TLF-1) that contains APOL1, APOA1, and HDL3. The HPR subunit of the complex binds hemoglobin with an unknown stoichiometry (Shiflett et al. 2005, Nielsen et al. 2006, Widener et al. 2007, Harrington et al. 2009).
Where:
  HPR:APOL1:APOA1:HDL3 = complex of CHEST, HPR Dimer, APOL1, APOA1(25-267), PL, CHOL
  CHEST = cholesteryl ester
  HPR Dimer = complex of 2 HPR
  PL = phospholipid
  CHOL = cholesterol
  Trypanosome Lytic Factor 1 = complex of HPR:APOL1:APOA1:HDL3, 2 Hemoglobin Dimer
PMID: 16046400, 17845074, 19324878, 16778136

Members (89): ALB, AMBP, APOA1, APOL1, CD163, HBA1, HBB, HP, HPR, HPX, IGHA1, IGHA2, IGHV, IGHV1-2, IGHV1-46, IGHV1-69, IGHV2-5, IGHV2-70, IGHV3-11, IGHV3-13, IGHV3-23, IGHV3-30, IGHV3-33, IGHV3-48, IGHV3-53, IGHV3-7, IGHV3-9, IGHV4-34, IGHV4-39, IGHV4-59, IGHV7-81, IGKC, IGKV1-12, IGKV1-16, IGKV1-17, IGKV1-5, IGKV1D-12, IGKV1D-16, IGKV1D-33, IGKV1D-39, IGKV2-29, IGKV2-30, IGKV2D-28, IGKV2D-30, IGKV2D-40, IGKV3-11, IGKV3-15, IGKV3-20, IGKV3D-20, IGKV4-1, IGKV5-2, IGLC1, IGLC2, IGLC3, IGLC6, IGLC7, IGLV, IGLV1-36, IGLV1-40, IGLV1-44, IGLV1-47, IGLV1-51, IGLV10-54, IGLV11-55, IGLV2-11, IGLV2-14, IGLV2-18, IGLV2-23, IGLV2-33, IGLV2-8, IGLV3-1, IGLV3-12, IGLV3-16, IGLV3-19, IGLV3-21, IGLV3-22, IGLV3-25, IGLV3-27, IGLV4-3, IGLV4-60, IGLV4-69, IGLV5-37, IGLV5-45, IGLV6-57, IGLV7-43, IGLV7-46, IGLV8-61, JCHAIN, LRP1

These steps make up the pathway: Scavenging of heme from plasma
Reactome R-HSA-2168880

Part of: Binding and Uptake of Ligands by Scavenger Receptors

Free heme is damaging to tissues as it intercalates into biologic membranes, perturbing lipid bilayers and promoting the conversion of low-density lipoprotein to cytotoxic oxidized products. Moreover, it represents a source of redox-active iron that, participating in the Fenton reaction, generates oxygen radicals (reviewed in Gutteridge 1989). Free heme in plasma is mainly generated from hemoglobin released by circulating erythrocytes in pathologic conditions associated with intravascular hemolysis. Free hemoglobin in plasma is scavenged by the extracellular protein haptoglobin. Haptoglobin is produced by the liver and secreted into the plasma. Haptoglobin binds dimers of hemoglobin subunits rather than the intact tetramer (reviewed in Nielsen et al. 2010, Levy et al. 2010, Ascenzi et al. 2005, Madsen et al. 2001). The resulting haptoglobin:hemoglobin complex is then bound by CD163, expressed on plasma membranes of monocytes and macrophages, and endocytosed. When the buffering capacity of plasma haptoglobin is overwhelmed, heme is released from methemoglobin and it is bound by albumin and then transferred to hemopexin (reviewed in Chiabrando et al. 2011, Nielsen et al. 2010, Tolosano et al. 2010, Ascenzi et al. 2005, Tolosano and Altruda 2002). Hemopexin is produced mainly in the liver. Once secreted into the plasma, hemopexin binds heme and the hemopexin:heme complex is then preferentially delivered to liver hepatocytes, bound by LRP1 (CD91) and endocytosed.
PMID: 19659436, 19650691, 12042069, 16511968, 2485589, 11865982, 19659435